Transcription factor: EED (embryonic ectoderm development)
Species: Homo sapiens
Database: TRRUST v2
Content: regulatory links found by sentence-based text mining and checked by hand

Targets, direction not stated (1):
- CPEB1 (cytoplasmic polyadenylation element binding protein 1): PMID 23788032
